Nature-inspired remodeling of (aza)indoles to meta-aminoaryl nicotinates for late-stage conjugation of vitamin B3 to (hetero)arylamines
Nature-inspired remodeling of (aza)indoles to meta-aminoaryl nicotinates for late-stage conjugation of vitamin B3 to (hetero)arylamines. Begur Vasanthkumar Varun, et al. Nat Commun. 2020;11:6308. PMC7726565, F1

a Representative examples of commercially available bioactive nicotinates. b Representative examples of aniline-based pharmaceuticals. c Previously reported synthetic routes for substituted nicotinates with inevitable C2 and C6 substitutions. d Biosynthetic process of vitamin B3 (a.k.a niacin or nicotinic acid) from l-tryptophan. e Reaction development with working hypothesis, which mimics the nature’s pathway for ortho-nicotinated anilines as the late-stage modification with vitamin B3 without substituents at the C2 and C6 positions. f Regioselective direct C–H arylation of pyridines containing electron-withdrawing or directing groups. g Plausible synthetic route for the conjugating anilinic compounds with vitamin B3 on the basis of the literature evidences. h This study: synthetic strategy for conjugating anilinic compounds with vitamin B3 by mimicking nature’s biosynthetic pathway and its advantages.
